Organism: Pseudomonas fluorescens (strain SBW25)

Sub-pathway: menaquinol from 1,4-dihydroxy-2-naphthoate
Step 2 of 2: Ubiquinone/menaquinone biosynthesis C-methyltransferase UbiE, gene ubiE (PFLU_0389), UniProt C3K8U4, EC 2.1.1.163, 2.1.1.201
  a 2-demethylmenaquinol + S-adenosyl-L-methionine = a menaquinol + S-adenosyl-L-homocysteine + H(+) [RHEA:42640]
  a 2-methoxy-6-(all-trans-polyprenyl)benzene-1,4-diol + S-adenosyl-L-methionine = a 5-methoxy-2-methyl-3-(all-trans-polyprenyl)benzene-1,4-diol + S-adenosyl-L-homocysteine + H(+) [RHEA:28286]
  Function: Methyltransferase required for the conversion of demethylmenaquinol (DMKH2) to menaquinol (MKH2) and the conversion of 2-polyprenyl-6-methoxy-1,4-benzoquinol (DDMQH2) to 2-polyprenyl-3-methyl-6-methoxy-1,4-benzoquinol (DMQH2).
  Evidence for the pathway: by sequence model

Pathway: menaquinone biosynthesis (quinol/quinone metabolism) in Pseudomonas fluorescens (strain SBW25).
